# mmu-miR-883a-3p

Organism: Mus musculus
Source: miRTarBase
Content: experimentally tested microRNA to target interactions; genes are those of the organism named

Weak evidence from HITS-CLIP, PMID 21258322 (19):
Adarb2, Ccdc148, Ggps1, Irgm1, Lbh, Medag, Nif3l1, Pnoc, Rab11fip1, Rad52, Rasgrp3, Rnf139, Rps6kb1, S1pr5, Spc24, Trp53rkb, Tubal3, Zfp949, Zscan12

Weak evidence from HITS-CLIP, PMID 23142080 (4):
Gab1, Kcnk3, Rbm39, Tsn

Weak evidence from HITS-CLIP, PMID 23597149 (1):
- Phactr2 (phosphatase and actin regulator 2)

Weak evidence from HITS-CLIP, PMID 25083871 (5):
- Tbl1xr1 (Tbl1x/y related 1)
- Abcc9 (ATP-binding cassette, sub-family C member 9)
- Epb41 (erythrocyte membrane protein band 4.1)
- Zbtb41 (zinc finger and BTB domain containing 41)
- Tes (testin LIM domain protein)
